dibudipine
Cornu aspersum, Comparative Toxicogenomics Database, MeSH C110813

Effects on cell and tissue processes:
- dibudipine results in decreased calcium-mediated signaling, in Ganglia, Neurons (PMID 14594195)
- dibudipine affects regulation of membrane potential, in Ganglia, Neurons (PMID 14594195)
